Pathway figure: Partial of the NRF2-mediated Oxidative Stress Response pathway in Fayoumi birds with acute heat stress
Paper: Liver Transcriptome Responses to Heat Stress and Newcastle Disease Virus Infection in Genetically Distinct Chicken Inbred Lines. Ying Wang, et al. Genes (Basel). 2020 Sep;11(9):1067. PMC7563548, F11
Automatic matches of the figure's words to Homo sapiens gene names (unchecked): JUN, KLB, GCLC, PIK3CB, PIK3CD, DNAJC13, DNAJC10, CBR1, ACTB, GSR, FGFR1, DNAJB9, RASD2, USP14, UBB, ACTG2, FOS, POR, DNAJA4

Caption: Partial of the NRF2-mediated Oxidative Stress Response pathway in Fayoumi birds with acute heat stress. (a) The heatmap of DEG in Fayoumis with acute heat stress matching to the pathway; (b) Molecule activity prediction of partial of the pathway with matching DEGs.
